G-protein coupled receptor
Organism: Homo sapiens
Source: UniProt keyword, keyword

Members (839):
1. ACKR1, ACKR2, ACKR3, ACKR4, ADCYAP1R1, ADGRA1, ADGRA2, ADGRA3, ADGRB1, ADGRB2, ADGRB3, ADGRD1, ADGRD2, ADGRE1, ADGRE2, ADGRE3, ADGRE4P, ADGRE5, ADGRF1, ADGRF2P, ADGRF3, ADGRF4, ADGRF5, ADGRG1, ADGRG2, ADGRG3, ADGRG4, ADGRG5, ADGRG6, ADGRG7, ADGRL1, ADGRL2, ADGRL3, ADGRL4, ADGRV1, ADORA1, ADORA2A, ADORA2B, ADORA3, ADRA1A, ADRA1B, ADRA1D, ADRA2A, ADRA2B, ADRA2C, ADRB1, ADRB2, ADRB3, AGTR1, AGTR2
2. APLNR, AVPR1A, AVPR1B, AVPR2, BDKRB1, BDKRB2, BRS3, C3AR1, C5AR1, C5AR2, CALCR, CALCRL, CASR, CCKAR, CCKBR, CCR1, CCR10, CCR2, CCR3, CCR4, CCR5, CCR6, CCR7, CCR8, CCR9, CCRL2, CELSR1, CELSR2, CELSR3, CHRM1, CHRM2, CHRM3, CHRM4, CHRM5, CMKLR1, CMKLR2, CNR1, CNR2, CRHR1, CRHR2, CX3CR1, CXCR1, CXCR2, CXCR3, CXCR4, CXCR5, CXCR6, CYSLTR1, CYSLTR2, DRD1
3. DRD2, DRD3, DRD4, DRD5, EDNRA, EDNRB, F2R, F2RL1, F2RL2, F2RL3, FFAR1, FFAR2, FFAR3, FFAR4, FPR1, FPR2, FPR3, FSHR, FZD1, FZD10, FZD2, FZD3, FZD4, FZD5, FZD6, FZD7, FZD8, FZD9, GABBR1, GABBR2, GALR1, GALR2, GALR3, GCGR, GHRHR, GHSR, GIPR, GLP1R, GLP2R, GNRHR, GNRHR2, GPBAR1, GPER1, GPR101, GPR119, GPR12, GPR132, GPR135, GPR139, GPR141
4. GPR142, GPR143, GPR146, GPR148, GPR149, GPR15, GPR150, GPR151, GPR152, GPR153, GPR156, GPR157, GPR158, GPR160, GPR161, GPR162, GPR17, GPR171, GPR173, GPR174, GPR176, GPR179, GPR18, GPR182, GPR183, GPR19, GPR20, GPR21, GPR22, GPR25, GPR26, GPR27, GPR3, GPR31, GPR32, GPR32P1, GPR33, GPR34, GPR35, GPR37, GPR37L1, GPR39, GPR4, GPR42, GPR45, GPR50, GPR52, GPR55, GPR6, GPR61
5. GPR62, GPR63, GPR65, GPR68, GPR75, GPR78, GPR82, GPR83, GPR84, GPR85, GPR87, GPR88, GPRC5A, GPRC5B, GPRC5C, GPRC5D, GPRC6A, GRM1, GRM2, GRM3, GRM4, GRM5, GRM6, GRM7, GRM8, GRPR, HCAR1, HCAR2, HCAR3, HCRTR1, HCRTR2, HRH1, HRH2, HRH3, HRH4, HTR1A, HTR1B, HTR1D, HTR1E, HTR1F, HTR2A, HTR2B, HTR2C, HTR4, HTR5A, HTR6, HTR7, KISS1R, LGR4, LGR5
6. LGR6, LHCGR, LPAR1, LPAR2, LPAR3, LPAR4, LPAR5, LPAR6, LTB4R, LTB4R2, MAS1, MAS1L, MC1R, MC2R, MC3R, MC4R, MC5R, MCHR1, MCHR2, MLNR, MRGPRD, MRGPRE, MRGPRF, MRGPRG, MRGPRX1, MRGPRX2, MRGPRX3, MRGPRX4, MTNR1A, MTNR1B, NMBR, NMUR1, NMUR2, NPBWR1, NPBWR2, NPFFR1, NPFFR2, NPSR1, NPY1R, NPY2R, NPY4R, NPY4R2, NPY5R, NPY6R, NTSR1, NTSR2, OPN1LW, OPN1MW, OPN1MW2, OPN1MW3
7. OPN1SW, OPN3, OPN4, OPN5, OPRD1, OPRK1, OPRL1, OPRM1, OR10A2, OR10A3, OR10A4, OR10A5, OR10A6, OR10A7, OR10AC1, OR10AD1, OR10AG1, OR10C1, OR10D3, OR10D4P, OR10G2, OR10G3, OR10G4, OR10G6, OR10G7, OR10G8, OR10G9, OR10H1, OR10H2, OR10H3, OR10H4, OR10H5, OR10J1, OR10J3, OR10J4, OR10J5, OR10J6P, OR10K1, OR10K2, OR10P1, OR10Q1, OR10R2, OR10S1, OR10T2, OR10V1, OR10W1, OR10X1, OR10Z1, OR11A1, OR11G2
8. OR11H1, OR11H12, OR11H2, OR11H4, OR11H6, OR11H7, OR11L1, OR12D1, OR12D2, OR12D3, OR13A1, OR13C2, OR13C3, OR13C4, OR13C5, OR13C6P, OR13C8, OR13C9, OR13D1, OR13F1, OR13G1, OR13H1, OR13J1, OR14A16, OR14A2, OR14C36, OR14I1, OR14J1, OR14K1, OR14L1, OR1A1, OR1A2, OR1B1, OR1C1, OR1D2, OR1D4, OR1D5, OR1E1, OR1E2, OR1E3, OR1F1, OR1F12P, OR1F2P, OR1G1, OR1I1, OR1J1, OR1J2, OR1J4, OR1K1, OR1L1
9. OR1L3, OR1L4, OR1L6, OR1L8, OR1M1, OR1N1, OR1N2, OR1P1, OR1Q1, OR1S1, OR1S2, OR2A1, OR2A12, OR2A14, OR2A2, OR2A25, OR2A4, OR2A5, OR2A7, OR2AE1, OR2AG1, OR2AG2, OR2AJ1, OR2AK2, OR2AP1, OR2AT4, OR2B11, OR2B2, OR2B3, OR2B6, OR2B8, OR2C1, OR2C3, OR2D2, OR2D3, OR2F1, OR2F2, OR2G2, OR2G3, OR2G6, OR2H1, OR2H2, OR2I1, OR2J1, OR2J2, OR2J3, OR2K2, OR2L13, OR2L2, OR2L3
10. OR2L5, OR2L8, OR2M2, OR2M3, OR2M4, OR2M5, OR2M7, OR2S2, OR2T1, OR2T10, OR2T11, OR2T12, OR2T2, OR2T27, OR2T29, OR2T3, OR2T33, OR2T34, OR2T35, OR2T4, OR2T5, OR2T6, OR2T7, OR2T8, OR2V1, OR2V2, OR2W1, OR2W3, OR2W5P, OR2W6P, OR2Y1, OR2Z1, OR3A1, OR3A2, OR3A3, OR3A4P, OR4A15, OR4A16, OR4A47, OR4A4P, OR4A5, OR4A8, OR4B1, OR4C11, OR4C12, OR4C13, OR4C15, OR4C16, OR4C3, OR4C45
11. OR4C46, OR4C5, OR4C6, OR4D1, OR4D10, OR4D11, OR4D2, OR4D5, OR4D6, OR4D9, OR4E1, OR4E2, OR4F15, OR4F17, OR4F21, OR4F3, OR4F4, OR4F5, OR4F6, OR4K1, OR4K13, OR4K14, OR4K15, OR4K17, OR4K2, OR4K3, OR4K5, OR4L1, OR4M1, OR4M2, OR4M2B, OR4N2, OR4N4, OR4N4C, OR4N5, OR4P4, OR4Q2, OR4Q3, OR4S1, OR4S2, OR4X1, OR4X2, OR51A2, OR51A4, OR51A7, OR51B2, OR51B4, OR51B5, OR51B6, OR51C1
12. OR51D1, OR51E1, OR51E2, OR51F1, OR51F2, OR51G1, OR51G2, OR51H1, OR51I1, OR51I2, OR51J1, OR51L1, OR51M1, OR51Q1, OR51S1, OR51T1, OR51V1, OR52A1, OR52A4P, OR52A5, OR52B2, OR52B4, OR52B6, OR52D1, OR52E1, OR52E2, OR52E4, OR52E5, OR52E6, OR52E8, OR52H1, OR52I1, OR52I2, OR52J3, OR52K1, OR52K2, OR52L1, OR52L2P, OR52M1, OR52N1, OR52N2, OR52N4, OR52N5, OR52P1, OR52R1, OR52W1, OR52Z1P, OR56A1, OR56A3, OR56A4
13. OR56A5, OR56B1, OR56B2, OR56B4, OR5A1, OR5A2, OR5AC1, OR5AC2, OR5AK2, OR5AK3P, OR5AL1, OR5AN1, OR5AP2, OR5AR1, OR5AS1, OR5AU1, OR5B12, OR5B17, OR5B2, OR5B21, OR5B3, OR5BS1, OR5C1, OR5D13, OR5D14, OR5D16, OR5D18, OR5F1, OR5G3, OR5H1, OR5H14, OR5H15, OR5H2, OR5H6, OR5H8, OR5I1, OR5J2, OR5K1, OR5K2, OR5K3, OR5K4, OR5L1, OR5L2, OR5M1, OR5M10, OR5M11, OR5M3, OR5M8, OR5M9, OR5P2
14. OR5P3, OR5T1, OR5T2, OR5T3, OR5V1, OR5W2, OR6A2, OR6B1, OR6B2, OR6B3, OR6C1, OR6C2, OR6C3, OR6C4, OR6C6, OR6C65, OR6C68, OR6C70, OR6C74, OR6C75, OR6C76, OR6F1, OR6J1, OR6K2, OR6K3, OR6K6, OR6M1, OR6N1, OR6N2, OR6P1, OR6Q1, OR6S1, OR6T1, OR6V1, OR6X1, OR6Y1, OR7A10, OR7A17, OR7A2P, OR7A5, OR7C1, OR7C2, OR7D2, OR7D4, OR7E24, OR7G1, OR7G2, OR7G3, OR8A1, OR8B12
15. OR8B2, OR8B3, OR8B4, OR8B8, OR8D1, OR8D2, OR8D4, OR8G1, OR8G2P, OR8G3, OR8G5, OR8H1, OR8H2, OR8H3, OR8I2, OR8J1, OR8J2, OR8J3, OR8K1, OR8K3, OR8K5, OR8S1, OR8U1, OR8U3, OR8U8, OR8U9, OR9A1P, OR9A2, OR9A4, OR9G1, OR9G4, OR9G9, OR9H1, OR9I1, OR9K2, OR9Q1, OR9Q2, OXER1, OXGR1, OXTR, P2RY1, P2RY10, P2RY11, P2RY12, P2RY13, P2RY14, P2RY2, P2RY4, P2RY6, P2RY8
16. PRLHR, PROKR1, PROKR2, PTAFR, PTGDR, PTGDR2, PTGER1, PTGER2, PTGER3, PTGER4, PTGFR, PTGIR, PTH1R, PTH2R, QRFPR, RGR, RHO, RRH, RXFP1, RXFP2, RXFP3, RXFP4, S1PR1, S1PR2, S1PR3, S1PR4, S1PR5, SCTR, SMO, SSTR1, SSTR2, SSTR3, SSTR4, SSTR5, SUCNR1, TAAR1, TAAR2, TAAR3P, TAAR5, TAAR6, TAAR8, TAAR9, TACR1, TACR2, TACR3, TAS1R1, TAS1R2, TAS1R3, TAS2R1, TAS2R10
17. TAS2R13, TAS2R14, TAS2R16, TAS2R19, TAS2R2, TAS2R20, TAS2R3, TAS2R30, TAS2R31, TAS2R33, TAS2R36, TAS2R38, TAS2R39, TAS2R4, TAS2R40, TAS2R41, TAS2R42, TAS2R43, TAS2R45, TAS2R46, TAS2R5, TAS2R50, TAS2R60, TAS2R7, TAS2R8, TAS2R9, TBXA2R, TRHR, TSHR, UTS2R, VIPR1, VIPR2, VN1R1, VN1R17P, VN1R2, VN1R3, VN1R4, VN1R5, XCR1